Aberrant splicing of the DMP1-ARF-MDM2-p53 pathway in cancer
Aberrant splicing of the DMP1-ARF-MDM2-p53 pathway in cancer. Kazushi Inoue, et al. Int J Cancer. ;139(1):33-41. PMC5047959, F5

The DMP1 gene is unique in that it produces both oncogenic (DMP1β) and tumor-suppressive proteins from the single genomic locus. DMP1α causes cell cycle arrest in Arf-p53-dependent fashion while DMP1β stimulates G1-S progression independent of p53 (). Since both Ki67 and cyclin D1 proteins are upregulated in MMTV-DMP1β mice, DMP1β is considered to be in the upstream of the cyclin D1/CDK-RB pathway, but the molecular details for its action need future research. The activity of 16γ is dependent on the RB pathway while p12 does not have the CDK4-inhibitory activity but causes gene transactivation/repression, and thus might have other targets than RB (–). Splice variants from the MDM2 locus act through MDM2, and thus are mostly dependent on p53 regardless of the fact that they lack the p53-binding domain. Both ARF and MDM2 have other targets than p53. Published studies indicate that p53 variants (both N- and C-terminal isoforms) are dependent on p53 for their biological activities.
